Albuterol
Danio rerio, Comparative Toxicogenomics Database, MeSH D000420

Effects on cell and tissue processes:
- Albuterol affects embryo development, in Embryo, Nonmammalian (PMID 34838787)
- [Albuterol affects embryo development] which results in decreased pigmentation, in Embryo, Nonmammalian, Body Regions (PMID 34838787)
- Albuterol affects regulation of heart rate, in Embryo, Nonmammalian (PMID 34838787)
